Organism: Saccharomyces cerevisiae S288C
Assembly: Heterohexamer

Components:
TEF1 (Elongation factor 1-alpha, UniProt P02994), 2 copies
CAM1 (Elongation factor 1-gamma 1, UniProt P29547), 2 copies
EFB1 (Elongation factor 1-beta, UniProt P32471), 2 copies

PDB structures: 1g7c, 1ijf, 1ije, 2b7c, 1f60, 2b7b
Evidence: biological system reconstruction evidence based on inference from background scientific knowledge used in manual assertion (ECO:0005547)
References: PMID 3528160, PMID 12008673, PMID 12972429

Complex: Elongation Factor eEF1 complex, variant CAM1
Complex Portal accession: CPX-2854
Also called: eEF1A-eEF1Ba-eEF1Bg1 complex; Eukaryotic elongation factor 1 complex

Transports an aminoacylated-tRNA (aa-tRNA) to the ribosomal A-site during the elongation phase of protein synthesis. GTP bound to eEF1A (TEF1/2) is hydrolyzed upon codon-anticodon match between an aa-tRNA in the ribosomal RNA A-site and mRNA bound to the ribosome. Inactive eEF1A-GDP leaves the ribosome and must be recycled to eEF1A-GTP before binding another molecule of aa-tRNA. The guanine nucleotide exchange factor eEF1B catalyzes the exchange of GDP for GTP.

Properties: Molecular weight=240kDa

Gene Ontology: eukaryotic translation elongation factor 1 complex (GO:0005853); ribosome (GO:0005840); translational elongation (GO:0006414); translation elongation factor activity (GO:0003746); GDP binding (GO:0019003); GTPase activity (GO:0003924); guanyl-nucleotide exchange factor activity (GO:0005085); GTP binding (GO:0005525)